Lcn8, lipocalin 8 (Macaca mulatta)

Lipid-related gene in the LIPID MAPS Proteome Database (LMP013533). Gene ID 366008. UniProt B3EY82.

Synonyms: RGD1306747;
Alternate names: epididymal-specific lipocalin-8; epididymal 17 kDa protein;
Map Location: 3p13